Equol
organism not stated, Comparative Toxicogenomics Database, MeSH D060754

Equol binds to protein:
- AR (PMID 25349334)

Equol affects the activity of protein:
- ESR2 (PMID 20926581)

Interactions in context:
- Equol binds to and results in increased activity of ESR2 protein (PMID 22449546)
